[v21]__[r24]__[TGFB-pathway]__[covid-uni-lu] model (SBML model, repository sybila/biodivine-boolean-models)


Species
- BMPR1/2/ACTR2_complex: symbol csa7; levels 0-1; fixed
- SMAD1/5/8_complex: symbol csa3; levels 0-1
- E3 ubiquitin ligase complex_complex: symbol csa9; levels 0-1; fixed
- SMAD2/3_complex: symbol csa5; levels 0-1
- TGFB/TGFBR_complex: symbol csa11; levels 0-1
- PP2A_complex: symbol csa16; levels 0-1
- LTBP1: symbol sa7; levels 0-1; fixed
- MAPK3: symbol sa18; levels 0-1; fixed
- BAMBI: symbol sa33; levels 0-1; fixed
- RHOA: symbol sa38; levels 0-1
- RPS6KB1_empty: symbol sa40; levels 0-1
- ACVR1: symbol sa44; levels 0-1; fixed
- ACVR1B: symbol sa45; levels 0-1; fixed
- Modulation Cell Cycle_phenotype: symbol sa55; levels 0-1
- 7b_default_compartment: symbol sa64; levels 0-1; fixed
- 3a: symbol sa65; levels 0-1; fixed
- nsp4: symbol sa69; levels 0-1; fixed
- 7b_Cell Membrane: symbol sa70; levels 0-1; fixed
- 8: symbol sa72; levels 0-1; fixed
- nsp7: symbol sa76; levels 0-1; fixed
- 7a: symbol sa84; levels 0-1; fixed

Logical rules
- SMAD1/5/8_complex: level 1 if (csa7 = 1 or sa65 = 1 or sa70 = 1 or sa69 = 1) and sa33 = 0 and sa18 = 0; otherwise 0
   inputs: BAMBI (inhibits), BMPR1/2/ACTR2_complex (activates), MAPK3 (inhibits), 3a (activates), 7b_Cell Membrane (activates), nsp4 (activates)
- SMAD2/3_complex: level 1 if (csa11 = 1 or sa44 = 1 or sa45 = 1 or sa65 = 1 or sa64 = 1) and sa33 = 0 and csa9 = 0 and sa18 = 0; otherwise 0
   inputs: BAMBI (inhibits), E3 ubiquitin ligase complex_complex (inhibits), TGFB/TGFBR_complex (activates), ACVR1 (activates), ACVR1B (activates), MAPK3 (inhibits), 3a (activates), 7b_default_compartment (activates)
- TGFB/TGFBR_complex: level 1 if sa72 = 1 and sa7 = 0 and sa33 = 0; otherwise 0
   inputs: LTBP1 (inhibits), BAMBI (inhibits), 8 (activates)
- PP2A_complex: level 1 if csa11 = 1 or sa84 = 1; otherwise 0
   inputs: TGFB/TGFBR_complex (activates), 7a (activates)
- RHOA: level 1 if csa11 = 1 or sa76 = 1; otherwise 0
   inputs: TGFB/TGFBR_complex (activates), nsp7 (activates)
- RPS6KB1_empty: level 1 if csa16 = 1; otherwise 0
   inputs: PP2A_complex (activates)
- Modulation Cell Cycle_phenotype: level 1 if csa3 = 1 or csa5 = 1; otherwise 0
   inputs: SMAD1/5/8_complex (activates), SMAD2/3_complex (activates)